Simplified representation of canonical and non-canonical Hedgehog(HH) signaling
Tamoxifen Resistance: Emerging Molecular Targets. Milena Rondón-Lagos, et al. Int J Mol Sci. 2016 Aug;17(8):1357. PMC5000752, F7

Simplified representation of canonical and non-canonical Hedgehog(HH) signaling. Canonical activation of the HH pathway. (A) In the absence of HH ligand, PTCH1 present in the primary cilium prevents Smoothened (SMO) trafficking and localization to the cilia. GLI mediators are in complex with proteins, including protein kinase A (PKA) and suppressor of fused homolog (SUFU), and generate repressor GLI forms, which translocate to the nucleus and inhibit transcription of HH signaling target genes; (B) In the presence of HH ligand, ligand binding to PTCH1 leads to PTCH1 internalization and degradation, SMO can traffic to the cilium and initiate a signaling cascade that processes the GLI proteins into transcriptional activator forms, which translocate to the nucleus and activate the expression of HH signaling target genes; (C) Activation of GLI1 and GLI2 in breast cancer by non-canonical pathways. Regulatory signaling cascades or regulatory proteins other than canonical Hedgehog signaling can modulate GLI1 and GLI2 expression, transcriptional activity and stability. Transforming growth factor β/transforming growth factor receptor (TGFβ/TGFR) signals can induce transcriptional up-regulation of GLI1 and GLI2 via SMAD. Receptor tyrosine kinases (RTK) signals via the PI3K-AKT signaling cascade can induce stabilization of the GLI1 protein. In ERα-positive breast cancer cells E2 induces expression of SHH and GLI1 independent of SMO activity. WNT signaling activation stimulates GLI2. GLI2 ACT, the activator form of GLI2.

Automatic matches of the figure's words to Homo sapiens gene names (unchecked): SUFU, GLI3, PTCH1, HHIP, SMO, GLI2, MTOR, SMAD3, SMAD4
